Muscle, skeletal receptor tyrosine-protein kinase (MUSK, UniProt O15146)

Organism: Homo sapiens
EC: 2.7.10.1

Function
Receptor tyrosine kinase that is a key mediator of agrin's action and is involved in neuromuscular junction (NMJ) organization

Regulation
Agrin activates (+) Muscle, skeletal receptor tyrosine-protein kinase
Muscle, skeletal receptor tyrosine-protein kinase activates (+) Segment polarity protein dishevelled homolog DVL-1 (DVL1)
Muscle, skeletal receptor tyrosine-protein kinase activates (+) Mitogen-activated protein kinase 8